# CD46
Organism: Homo sapiens
Identifier: P15529
Protein name: Membrane cofactor protein

Regulation collected from pathway and interaction resources:
- C3 (Complement C3) acts on CD46 [CellTalkDB, Cellinker, EMBRACE, Fantom5, HINT, HPRD, InnateDB, IntAct, Ramilowski2015, STRING, connectomeDB2020, iTALK; PMID 1717583, 18796626, 23086448, 27013439, 10960475, 11971006, 2141838, 8666815]
- SRC (Proto-oncogene tyrosine-protein kinase Src) acts on CD46 [HPRD, PhosphoPoint, PhosphoSite, SPIKE, iPTMnet; PMID 10657632, 11901164, 16189514]
- C4B+2 (Complement C4-B) acts on CD46 [CellTalkDB, Cellinker, Fantom5, HPRD, InnateDB, Ramilowski2015, connectomeDB2020, iTALK; PMID 1717583, 8666815]
- C4A (Complement C4-A) acts on CD46 [Cellinker, Ramilowski2015; PMID 1717583]
- JAG1 (Protein jagged-1) acts on CD46 [CellPhoneDB, CellTalkDB, ICELLNET, IntAct, LRdb, connectomeDB2020; PMID 23086448]
- YES1 (Tyrosine-protein kinase Yes) acts on CD46 [HPRD, HPRD-phos, PhosphoPoint, PhosphoSite, iPTMnet; PMID 11901164]
- Signalling regulators without a cited paper, each activates CD46: CD209, PSEN1, STAT3 [Wang]
- Signalling regulators without a cited paper, each inhibits CD46: USF2 [Wang]
- STAT3 (Signal transducer and activator of transcription 3) induces transcription of CD46 [ENCODE-proximal, ExTRI, NTNU.Curated, SIGNOR, TRRUST, DoRothEA confidence D; PMID 17699108]
- hsa-miR-19b-3p targets the mRNA of CD46 [miRTarBase; PMID 37093132]
- Phosphorylation at Tyr324 by YES1 [HPRD, KEA; PMID 11901164]
- Phosphorylation at Tyr338 by YES1 [HPRD, KEA; PMID 11901164]
- Phosphorylation at Tyr339 by YES1 [HPRD, KEA; PMID 11901164]
- Phosphorylation at Tyr353 by YES1 [HPRD, KEA; PMID 11901164]
- Phosphorylation at Tyr354 by YES1 [KEA; PMID 11901164]; SRC [PhosphoSite]
- Phosphorylation at Tyr368 by YES1 [HPRD, KEA; PMID 11901164]
- Phosphorylation at Tyr384 by SRC [HPRD, PhosphoSite]
- Binding partners, no direction known: CD46 [HINT, HPRD; PMID 10357804, 20071571, 20941397]; ITGB1 [HPRD, SPIKE; PMID 10741407, 16189514]; TSPAN4 [HPRD, SPIKE; PMID 10741407, 16189514]

Intercellular roles and location: adhesion, cell adhesion, cell surface, cell surface ligand, extracellular, intracellular, plasma membrane, plasma membrane transmembrane, receptor, transmembrane, transmembrane predicted